Porphyrin and chlorophyll metabolism in Staphylococcus aureus
Subsystem of Staphylococcus aureus N315 (BioModels MODEL2007150001), a genome-scale metabolic model of Staphylococcus aureus. It holds 22 reactions and 13 genes.
The model assigns no subsystems; reactions are grouped by the KEGG pathway of their KEGG reaction, so a group may be only a fragment of its pathway.

- 2 5-Aminolevulinate ⇌ Porphobilinogen + 2 H2O in the cytosol. 5-Aminolevulinate hydro-lyase(adding 5-aminolevulinate and (EC 4.2.1.24), encoded by SA1492.
- 4 Porphobilinogen + H2O ⇌ Hydroxymethylbilane + 4 Ammonia in the cytosol. Porphobilinogen ammonia-lyase (polymerizing) (EC 2.5.1.61), encoded by SA1494.
- Hydroxymethylbilane ⇌ Uroporphyrinogen III + H2O in the cytosol. Hydroxymethylbilane hydro-lyase(cyclizing) (EC 4.2.1.75), encoded by SA1493.
- 2 S-Adenosyl-L-methionine + Uroporphyrinogen III ⇌ 2 S-Adenosyl-L-homocysteine + Precorrin 2 in the cytosol. S-Adenosyl-L-methionine:uroporphyrin-III C-methyltransferase (EC 2.1.1.107), encoded by SA2186.
- Precorrin 2 + NAD+ ⇌ Sirohydrochlorin + NADH + H+ in the cytosol. S-Adenosyl-L-methionine:uroporphyrin-III C-methyltransferase (EC 1.3.1.76), encoded by SA2412.
- Sirohydrochlorin + Cobalt ion ⇌ Cobalt-sirohydrochlorin + 2 H+ in the cytosol. sirohydrochlorin cobalt-lyase (EC 4.99.1.3), no gene assigned.
- Siroheme + 2 H+ ⇌ Fe2+ + Sirohydrochlorin in the cytosol. S-Adenosyl-L-methionine:uroporphyrin-III C-methyltransferase (EC 4.99.1.4), encoded by SA2412.
- Oxygen + 4 Fe2+ + 4 H+ ⇌ 4 Fe3+ + 2 H2O in the cytosol. Fe(II):oxygen oxidoreductase (EC 1.16.3.1), no gene assigned.
- Protoporphyrin + Fe2+ ⇌ Heme + 2 H+ in the cytosol. Protoporphyrin ferro-lyase (EC 4.99.1.1), encoded by SA1651.
- Heme ⇌ Heme O in the cytosol. rxn05120 (EC 2.5.1.141), encoded by SA0965.
- Heme O ⇌ Heme A in the cytosol. rxn05121, no gene assigned.
- Uroporphyrinogen III + Acceptor ⇌ Uroporphyrin III + 6 H+ + Reduced acceptor in the cytosol. rxn06339, no gene assigned.
- Uroporphyrinogen I + Reduced acceptor ⇌ Uroporphyrin I + Acceptor + 6 H+ in the cytosol. rxn06826, no gene assigned.
- Uroporphyrinogen III ⇌ Coproporphyrinogen III + 4 CO2 in the cytosol. Uroporphyrinogen-III carboxy-lyase (EC 4.1.1.37), encoded by SA1652.
- Coproporphyrinogen III + 2 S-Adenosyl-L-methionine ⇌ Protoporphyrinogen IX + 2 CO2 + 2 L-Methionine + 2 5'-Deoxyadenosine in the cytosol. coproporphyrinogen-III:S-adenosyl-L-methionine (EC 1.3.98.3), no gene assigned.
- 2 Protoporphyrinogen IX + 3 Oxygen ⇌ 2 Protoporphyrin + 6 H2O in the cytosol. Protoporphyrinogen-IX:oxygen oxidoreductase (EC 1.3.3.4), encoded by SA1650.
- Coproporphyrinogen III + Oxygen ⇌ Protoporphyrinogen IX + 2 CO2 + 2 H2O in the cytosol. Coproporphyrinogen:oxygen oxidoreductase(decarboxylating) (EC 1.3.3.3), no gene assigned.
- Hydroxymethylbilane ⇌ Uroporphyrinogen I + H2O in the cytosol. rxn02265, no gene assigned.
- Uroporphyrinogen I ⇌ Coproporphyrinogen I + 4 CO2 in the cytosol. Uroporphyrinogen I carboxy-lyase (EC 4.1.1.37), encoded by SA1652.
- 5-Aminolevulinate ⇌ (S)-4-Amino-5-oxopentanoate in the cytosol. (S)-4-Amino-5-oxopentanoate 4,5-aminomutase (EC 5.4.3.8), encoded by SA1491 or SA1681.
- L-Glutamyl-tRNA(Glu) + NADPH + H+ ⇌ (S)-4-Amino-5-oxopentanoate + tRNA(Glu) + NADP+ in the cytosol. L-glutamate-semialdehyde: NADP+ (EC 1.2.1.70), encoded by SA1496.
- tRNA(Glu) + L-Glutamate + ATP ⇌ L-Glutamyl-tRNA(Glu) + Diphosphate + AMP in the cytosol. L-Glutamate:tRNA(Glu) ligase (AMP-forming) (EC 6.1.1.17, 6.1.1.24), encoded by SA0486.

Genes: SA2412, SA1650, SA2186, SA1494, SA1652, SA1492, SA1493, SA1651, SA1491, SA1681, SA0486, SA1496, SA0965